Organism: Escherichia coli K-12 MG1655
Source: RegulonDB 14.5
Location: 3020540-3024186, forward strand
Promoter sequences: the transcription start is the capital letter

Genes in order:
1. ygfM (b2880): putative oxidoreductase
2. xdhD (b2881): fused putative xanthine/hypoxanthine oxidase: molybdopterin-binding subunit and Fe-S binding subunit

Transcription units:
- ygfM, xdhD. Weak evidence.

Operon: ygfM-xdhD
